benazepril
Rattus norvegicus, Comparative Toxicogenomics Database, MeSH C044946

Benazepril results in decreased expression of mRNA:
- Ager, Ncf1, Rela, Vcam1 (PMID 19018797)
- Col4a1, Edn1, Fn1, Nos2 (PMID 16191423)
- Pla2g5, Rsad2, Snrpn (PMID 14871019)
- Nppa, Nppb (PMID 11136700)
- Agtr1a (PMID 9596920)
- Ccn2 (PMID 17121042)
- Spp1 (PMID 11867951)
- Tgfb1 (PMID 11798627)
- Timp1 (PMID 18471418)

Benazepril results in decreased expression of protein:
- Ager, Rela, Vcam1 (PMID 19018797)
- Edn1, Fn1, Nos2 (PMID 16191423)
- Agt (PMID 17177138)
- Agtr1a (PMID 9596920)
- Bax (PMID 20026869)
- Pcna (PMID 17121042)
- Tgfb1 (PMID 11798627)
- Timp1 (PMID 11867951)
- Tnf (PMID 16775501)

Benazepril results in increased expression of mRNA:
- Cd36, Egln3, Got2, Hspe1, Mapk1, Me1, Pdk4, Serpinh1 (PMID 14871019)
- Fos, Myc (PMID 8539265)
- Hgf (PMID 16696918)

Benazepril affects the expression of mRNA:
- Smad2, Smad3, Tgfb1 (PMID 16635409)

Benazepril results in increased activity of protein:
- Edn1 (PMID 7528292)
- Ren (PMID 11501062)

Benazepril affects the expression of protein:
- Smad2, Smad3 (PMID 16635409)

Benazepril results in decreased expression of protein modified form:
- Agt (PMID 11501062)

Benazepril results in increased expression of protein:
- Bcl2 (PMID 20026869)

Benazepril results in increased expression of protein modified form:
- Kng1 (PMID 11509473)

Benazepril results in decreased phosphorylation of protein:
- Rela (PMID 19018797)

Interactions in context:
- benazepril inhibits the reaction [Doxorubicin results in increased expression of ACTA2 mRNA] (PMID 20493835)
- [Irbesartan co-treated with benazepril] results in decreased expression of ACTA2 protein (PMID 15149348)
- benazepril inhibits the reaction [Doxorubicin results in increased expression of AGT protein modified form] (PMID 10515446)
- benazepril inhibits the reaction [Particulate Matter results in increased expression of AGT protein modified form] (PMID 20718632)
- benazepril inhibits the reaction [Streptozocin results in increased expression of AGT protein modified form] (PMID 20844835)
- benazepril inhibits the reaction [Doxorubicin results in increased expression of AGTR1 protein] (PMID 15157388)
- benazepril inhibits the reaction [Glucose results in increased expression of AQP1 mRNA] (PMID 11510275)
- benazepril inhibits the reaction [Glucose results in increased expression of AQP4 mRNA] (PMID 11510275)
- [icatibant results in decreased activity of BDKRB2 protein] which results in decreased susceptibility to benazepril (PMID 16982965)
- benazepril inhibits the reaction [Estrogens deficiency results in increased expression of CCL2 protein] (PMID 19553526)
- benazepril inhibits the reaction [Ethylene Glycol results in increased expression of CCL2 protein] (PMID 16284884)
- benazepril inhibits the reaction [Estrogens deficiency results in increased expression of CCL3 protein] (PMID 19553526)
- benazepril inhibits the reaction [Ethylene Glycol results in increased expression of CCL5 protein] (PMID 16284884)
- benazepril inhibits the reaction [Streptozocin results in increased expression of COL4A1 mRNA] (PMID 11798618)
- benazepril inhibits the reaction [Estrogens deficiency results in increased expression of CXCL1 protein] (PMID 19553526)
- [Valsartan co-treated with benazepril] results in decreased expression of EDN1 protein (PMID 11136700)
- benazepril inhibits the reaction [Doxorubicin results in increased expression of FAS protein] (PMID 15315341)
- benazepril promotes the reaction [Valsartan inhibits the reaction [Doxorubicin results in increased expression of FAS protein]] (PMID 15315341)
- Valsartan promotes the reaction [benazepril inhibits the reaction [Doxorubicin results in increased expression of FAS protein]] (PMID 15315341)
- benazepril inhibits the reaction [Doxorubicin results in increased expression of FASLG protein] (PMID 15315341)
- benazepril promotes the reaction [Valsartan inhibits the reaction [Doxorubicin results in increased expression of FASLG protein]] (PMID 15315341)
- Valsartan promotes the reaction [benazepril inhibits the reaction [Doxorubicin results in increased expression of FASLG protein]] (PMID 15315341)
- benazepril inhibits the reaction [Doxorubicin results in increased expression of FN1 protein] (PMID 10515446)
- benazepril inhibits the reaction [Streptozocin results in increased expression of FN1 mRNA] (PMID 11798618)
- benazepril inhibits the reaction [Ethylene Glycol results in increased expression of IL6 protein] (PMID 16284884)
- benazepril inhibits the reaction [Glucose results in increased secretion of INS1 protein] (PMID 9030901)
- benazepril promotes the reaction [INS1 protein results in increased metabolism of Glucose] (PMID 7498292)
- benazepril promotes the reaction [Valsartan results in increased expression of KNG1 protein modified form] (PMID 11509473)
- PD 123319 inhibits the reaction [benazepril promotes the reaction [Valsartan results in increased expression of KNG1 protein modified form]] (PMID 11509473)
- PD 123319 inhibits the reaction [Valsartan promotes the reaction [benazepril results in increased expression of KNG1 protein modified form]] (PMID 11509473)
- Valsartan promotes the reaction [benazepril results in increased expression of KNG1 protein modified form] (PMID 11509473)
- benazepril inhibits the reaction [Doxorubicin results in decreased expression of MMP2 mRNA] (PMID 19357873)
- benazepril inhibits the reaction [Doxorubicin results in decreased expression of MMP2 protein] (PMID 19357873)
- benazepril inhibits the reaction [Streptozocin results in decreased expression of MMP2 mRNA] (PMID 16732983, 20821936)
- benazepril inhibits the reaction [Streptozocin results in decreased expression of MMP2 protein] (PMID 16732983, 20821936)
- benazepril inhibits the reaction [Doxorubicin results in decreased expression of MMP9 mRNA] (PMID 19357873)
- benazepril inhibits the reaction [Doxorubicin results in decreased expression of MMP9 protein] (PMID 19357873)
- [Valsartan co-treated with benazepril] results in increased expression of MYH6 mRNA (PMID 11136700)
- benazepril inhibits the reaction [Ethylene Glycol results in increased expression of NFKB1 protein] (PMID 16284884)
- benazepril inhibits the reaction [Streptozocin results in decreased expression of NFKBIA mRNA] (PMID 17900838)
- [Valsartan co-treated with benazepril] results in decreased expression of NPPA mRNA (PMID 11136700)
- [Valsartan co-treated with benazepril] results in decreased expression of NPPB mRNA (PMID 11136700)
- benazepril inhibits the reaction [Streptozocin results in increased expression of PLAU mRNA] (PMID 15322501)
- benazepril inhibits the reaction [Streptozocin results in increased expression of PLAUR mRNA] (PMID 15322501)
- benazepril inhibits the reaction [Doxorubicin results in increased expression of RELA mRNA] (PMID 15157388)
- benazepril inhibits the reaction [Streptozocin results in increased expression of RELA mRNA] (PMID 17900838)
- [benazepril co-treated with Valsartan] results in increased activity of REN protein (PMID 11501062)
- benazepril inhibits the reaction [Streptozocin results in increased expression of SERPINE1 mRNA] (PMID 15322501)
- benazepril inhibits the reaction [SLC15A2 protein results in increased uptake of glycylsarcosine] (PMID 18713951)
- [benazepril co-treated with Irbesartan] affects the expression of SMAD2 mRNA (PMID 16635409)
- [benazepril co-treated with Irbesartan] affects the expression of SMAD2 protein (PMID 16635409)
- [benazepril co-treated with candesartan] results in decreased expression of SMAD3 protein (PMID 19487956)
- [benazepril co-treated with Irbesartan] affects the expression of SMAD3 mRNA (PMID 16635409)
- [benazepril co-treated with Irbesartan] affects the expression of SMAD3 protein (PMID 16635409)
- [benazepril co-treated with candesartan] results in decreased expression of TGFB1 protein (PMID 19487956)
- [benazepril co-treated with Irbesartan] affects the expression of TGFB1 mRNA (PMID 16635409)
- benazepril inhibits the reaction [Doxorubicin results in increased expression of TGFB1 mRNA] (PMID 10515446)
- benazepril inhibits the reaction [Doxorubicin results in increased expression of TGFB1 protein] (PMID 10515446, 20493835)
- benazepril inhibits the reaction [Streptozocin results in increased expression of TGFB1 mRNA] (PMID 16409969, 16523407)
- benazepril inhibits the reaction [Streptozocin results in increased expression of TGFB1 protein] (PMID 20844835)
- benazepril inhibits the reaction [Streptozocin results in increased expression of TGFBR1 mRNA] (PMID 11798618)
- benazepril inhibits the reaction [Streptozocin results in increased expression of TGFBR1 protein] (PMID 11798618)
- benazepril inhibits the reaction [Doxorubicin results in increased expression of TIMP1 mRNA] (PMID 19357873)
- benazepril inhibits the reaction [Doxorubicin results in increased expression of TIMP1 protein] (PMID 19357873)
- benazepril inhibits the reaction [Streptozocin results in increased expression of TIMP2 mRNA] (PMID 16732983, 20821936)
- benazepril inhibits the reaction [Streptozocin results in increased expression of TIMP2 protein] (PMID 16732983, 20821936)
- [benazepril co-treated with Amlodipine] results in decreased expression of TNF protein (PMID 16775501)
- benazepril inhibits the reaction [Streptozocin results in increased expression of VEGFA protein] (PMID 20844835)

Effects on cell and tissue processes:
- benazepril inhibits the reaction [Doxorubicin results in increased apoptotic process], in Kidney (PMID 15315341)
- benazepril promotes the reaction [Valsartan inhibits the reaction [Doxorubicin results in increased apoptotic process]], in Kidney (PMID 15315341)
- Valsartan promotes the reaction [benazepril inhibits the reaction [Doxorubicin results in increased apoptotic process]], in Kidney (PMID 15315341)
- benazepril results in decreased regulation of blood pressure, in Cardiovascular System (PMID 12484519)
